Streptomycin biosynthesis in Gloeocapsopsis dulcis
Subsystem of Moore2023 - Gloeocapsopsis dulcis model  (BioModels MODEL2303050001), a genome-scale metabolic model of Gloeocapsopsis dulcis. It holds 6 reactions.
The model assigns no subsystems; reactions are grouped by the KEGG pathway of their KEGG reaction, so a group may be only a fragment of its pathway.

- H2O + Inositol 3-phosphate → Phosphate + L-Inositol in the cytosol. 1D-myo-Inositol 3-phosphate phosphohydrolase (EC 3.1.3.25), no gene assigned.
- NADP + dTDP-rhamnose ⇌ NADPH + H+ + dTDP-4-oxo-L-rhamnose in the cytosol. dTDP-6-deoxy-L-mannose:NADP+ 4-oxidoreductase (EC 1.1.1.133), no gene assigned.
- dTDP-4-oxo-6-deoxy-D-glucose ⇌ dTDP-4-oxo-L-rhamnose in the cytosol. dTDP-4-dehydro-6-deoxy-D-glucose 3,5-epimerase (EC 5.1.3.13), no gene assigned.
- Glucose-1-phosphate + TTP → PPi + dTDPglucose in the cytosol. dTTP:alpha-D-glucose-1-phosphate thymidylyltransferase (EC 2.7.7.24), no gene assigned.
- dTDPglucose → H2O + dTDP-4-oxo-6-deoxy-D-glucose in the cytosol. dTDPglucose 4,6-hydro-lyase (EC 4.2.1.46), no gene assigned.
- ATP + D-Glucose → ADP + H+ + D-glucose-6-phosphate in the cytosol. ATP:D-glucose 6-phosphotransferase (EC 2.7.1.2, 2.7.1.1), no gene assigned.